A compound

## Properties
* Formula: C20H32F2O5
* Exact mass: 390.2218
* Mol weight: 390.46

Name of this compound: RU-0211
KEGG compound C13707
Also called: Lubiprostone

## Comment
* Same as: D04790

## Cross-references
* CAS: 333963-40-9
* PubChem: 586296
* NIKKAJI: J2.581.749D
